Compound: Premithramycin A3'
KEGG compound C12386

## Properties
- Formula: C40H50O18
- Exact mass: 818.2997
- Mol weight: 818.81

## Reactions
- Premithramycin A2' + dTDP-D-mycarose <=> Premithramycin A3' + dTDP (R06718)
- Premithramycin A3' + S-Adenosyl-L-methionine <=> Premithramycin A3 + S-Adenosyl-L-homocysteine (R06719, EC 2.1.1.-)

## Pathways
- Biosynthesis of type II polyketide products (map01057)
- Metabolic pathways (map01100)
- Biosynthesis of secondary metabolites (map01110)

## Modules
- Mithramycin biosynthesis, 4-demethylpremithramycinone => mithramycin (M00782)

## Classification
- Lipids > PK  Polyketides > PK13 Aromatic polyketides > PK1312 Other aromatic polyketides

## Cross-references
- PubChem: 582776
- ChEBI: 32049
- J-GLOBAL: J2.783.303I
